EFCAB8 (Homo sapiens): relations recorded in Comparative Toxicogenomics Database

EFCAB8 is affected by Aflatoxin B2 alpha [PMID 30157460]; Arsenic [PMID 25304211]; aflatoxin B1 [PMID 30157460]; aristolochic acid A [PMID 33212167]; benzo[a]pyrene [PMID 27901495]; cadmium atom [PMID 35301059]; permethrin [PMID 37047231]; quercetin [PMID 21632981]; resorcinol [PMID 22623647].